A compound

Properties:
Formula: C24H40O4
Exact mass: 392.2927
Mol weight: 392.57

Reactions:
this compound + CoA <=> Chenodeoxycholoyl-CoA + H2O (R03974, EC 3.1.2.27)
Glycochenodeoxycholate + H2O <=> this compound + Glycine (R03975, EC 3.5.1.24)
Taurochenodeoxycholate + H2O <=> this compound + Taurine (R03977, EC 3.5.1.24, 3.5.1.74)
this compound + FADH2 <=> Lithocholic acid + FAD + H2O (R03978)
Chenodeoxycholoyl-CoA + AMP + Diphosphate <=> this compound + CoA + ATP (R08743, EC 6.2.1.7)
this compound + [Reduced NADPH---hemoprotein reductase] + Oxygen <=> Cholic acid + [Oxidized NADPH---hemoprotein reductase] + H2O (R12550, EC 1.14.14.139)

Pathways:
Primary bile acid biosynthesis (map00120)
Secondary bile acid biosynthesis (map00121)
Metabolic pathways (map01100)
Bile secretion (map04976)

Modules:
Bile acid biosynthesis, cholesterol => cholate/chenodeoxycholate (M00104)

Classification:
Compounds with biological roles > Steroids > 24-Carbon atoms > Cholane derivatives
Lipids > ST  Sterol lipids > ST04 Bile acids and derivatives > ST0401 C24 bile acids, alcohols, and derivatives

This compound is Chenodeoxycholate.
KEGG compound C02528
Also called: Chenodeoxycholic acid; 3alpha,7alpha-Dihydroxy-5beta-cholanic acid; Chenodiol

Comment:
Same as: D00163

Cross-references:
CAS: 474-25-9
PubChem: 5536
ChEBI: 16755
LIPIDMAPS: LMST04010032
PDB-CCD: JN3[PDBj]
J-GLOBAL: J2.053B
